The ubiquitylation machineries of the ER for misfolded secretory proteins

Organism: Plasmodium falciparum 3D7
Source: Malaria Parasite Metabolic Pathways (MPMP)

Roles in the map and the genes that fill them:
- Cdc48 (EC 3.6.4.6): PF3D7_0711000 (AAA family ATPase, CDC48 subfamily)
- Cue1: PF3D7_0203000 (repetitive organellar protein, putative)
- Der1: PF3D7_0314300 (DER1-like protein); PF3D7_1032500 (DER1-like protein, putative); PF3D7_1452300 (DER1-like protein)
- Doa10 (EC 6.2.1.45): PF3D7_0312100 (E3 ubiquitin-protein ligase, putative)
- Dsk2: PF3D7_1113400 (ubiquitin domain-containing protein DSK2, putative)
- Hrd1/Der3 (EC 2.3.2.27): PF3D7_1422500 (ERAD-associated E3 ubiquitin-protein ligase HRD1)
- Hrd3: PF3D7_0313100 (ubiquitin-protein ligase, putative)
- Hrd3 (EC 6.3.2.19): PF3D7_1448400 (ubiquitin-protein ligase, putative)
- Kar2: PF3D7_0831700 (PfHsp70-x)
- Npl4: PF3D7_0507700 (nuclear protein localization protein 4, putative)
- Pdi1 (EC 5.3.4.1): PF3D7_0827900 (protein disulfide isomerase)
- Proteasome bound E4 ligase (EC 6.3.2.19): PF3D7_0826500 (ubiquitin conjugation factor E4 B, putative)
- Rad23: PF3D7_1011700 (DNA repair protein RAD23, putative)
- Sec61: PF3D7_0821800 (protein transport protein SEC61 subunit beta); PF3D7_1346100 (protein transport protein SEC61 subunit alpha)
- Uba (EC 6.2.1.45): PF3D7_1237000 (SUMO-activating enzyme subunit 2)
- Ubc6 (EC 2.3.2.23): PF3D7_1356300 (ubiquitin-conjugating enzyme E2, putative)
- Ubc7 (EC 2.3.2.23): PF3D7_1203900 (ubiquitin-conjugating enzyme E2)
- Ubiquitin: PF3D7_0815700 (apicoplast ubiquitin-like protein aubl)
- Ubl: PF3D7_1237800 (ubiquitin-like modifier HUB1, putative)
- Ubx2: PF3D7_1124200 (thioredoxin-like protein, putative)
- Ubx4: PF3D7_0934700 (UBX domain, putative)
- Ufd1: PF3D7_0524800 (ubiquitin fusion degradation protein 1, putative); PF3D7_0916500 (ubiquitin fusion degradation protein 1); PF3D7_1418000 (ubiquitin fusion degradation protein UFD1, putative)
- Usa1: PF3D7_0922100 (ubiquitin-like protein, putative)
- Yos9: PF3D7_0109100 (LCCL domain-containing protein); PF3D7_0903800 (LCCL domain-containing protein); PF3D7_1407000 (LCCL domain-containing protein); PF3D7_1455800 (LCCL domain-containing protein)

Category: Biochemistry > Post-translational - Ubiquitin-dependent processes
